chromosome
Organism: Homo sapiens
Source: Ramilowski location, location

Members (297):
ACD, ACTR8, AHCTF1, ASH1L, ATR, AURKB, AURKC, BAHD1, BANF1, BIRC5, BOD1, BRCA1, BRD4, BUB1, BUB1B, BUB3, CBX5, CCNB1IP1, CDCA5, CDCA8, CENPA, CENPB, CENPC, CENPE, CENPF, CENPH, CENPI, CENPK, CENPL, CENPM, CENPN, CENPO, CENPP, CENPQ, CENPS, CENPT, CENPU, CENPV, CENPW, CENPX, CHAMP1, CLASP1, CLASP2, CLOCK, CSNK1A1, CTC1, CTCF, DAPK3, DAXX, DCLRE1B
DCTN3, DMC1, DSN1, DYNC1I1, DYNC1LI1, DYNLT3, EED, EHMT1, EHMT2, EID3, ERCC6L, ESCO1, ESCO2, FAAP20, GTPBP10, H1-0, H1-1, H1-10, H1-2, H1-3, H1-4, H1-5, H1-6, H1-7, H1-8, H2AB1, H2AB3, H2AC1, H2AC12, H2AC14, H2AC15, H2AC18, H2AC20, H2AC21, H2AC25, H2AC4, H2AC6, H2AC7, H2AJ, H2AX, H2AZ1, H2AZ2, H2BC1, H2BC11, H2BC12, H2BC13, H2BC14, H2BC15, H2BC17, H2BC18
H2BC21, H2BC26, H2BC3, H2BC5, H2BC7, H2BC9, H2BW1, H2BW2, H3-3A, H3-4, H3-5, H3C11, H3C15, H4C4, H4C7, HASPIN, HJURP, HMG20B, HMGA1, HMGB1, HMGB2, HMGB3, HMGB4, HORMAD1, HORMAD2, HP1BP3, IL33, INCENP, INTS7, ITGB3BP, KASH5, KAT8, KIF2B, KIF2C, KIF4A, KMT5A, KMT5B, KMT5C, KNL1, KNSTRN, KNTC1, LOXL2, LRWD1, MACROH2A1, MACROH2A2, MAD1L1, MAD2L1, MBD1, MBD5, MBD6
MDC1, MIS12, MIS18A, MIS18BP1, MKI67, MPHOSPH10, NBN, NCAPD2, NCAPG, NCAPH, NCAPH2, NDC80, NDE1, NDEL1, NEIL1, NEK2, NIFK, NOL6, NSD1, NSD2, NSD3, NSFL1C, NSL1, NSMCE1, NSMCE2, NSMCE3, NSMCE4A, NUDCD2, NUF2, NUMA1, NUP107, NUP133, NUP37, NUP43, NUP85, NUSAP1, OIP5, P3H4, PES1, PINX1, PLK1, PMF1, POGZ, POLR1G, POT1, PPP1CC, PPP2CA, PPP2CB, PPP2R1A, PPP2R5A
PPP2R5C, PRDM7, PRDM9, PRM1, PRM2, PRM3, RAD21, RAD21L1, RAD50, RANGAP1, RBBP6, RBM19, RCC2, REC8, RHNO1, RIF1, RNF2, RNF212, RNF8, SEH1L, SEPTIN2, SEPTIN6, SEPTIN7, SETD1A, SETD1B, SETD2, SETD7, SETDB1, SETDB2, SETMAR, SGO1, SGO2, SKA1, SKA2, SKA3, SMARCAD1, SMC1A, SMC1B, SMC2, SMC3, SMC4, SMC5, SMC6, SMCHD1, SMG6, SPAG5, SPC24, SPC25, SPDL1, SPRTN
SS18L1, SSRP1, STAG1, STAG2, STAG3, STN1, SUPT16H, SUV39H1, SUV39H2, SYCE1, SYCE3, SYCP1, SYCP2, SYCP3, TADA2A, TELO2, TEN1, TEP1, TERF1, TERF2, TERF2IP, TERT, TEX11, TEX14, THAP7, TINF2, TMPO, TNKS, TNKS1BP1, TNKS2, TNP1, TNP2, TOPBP1, TP53BP1, TPR, UVSSA, WAPL, XRCC5, XRCC6, ZFR, ZMYND11, ZNF330, ZRANB3, ZSCAN4, ZW10, ZWILCH, ZWINT